Pathway figure: Insulin signaling pathway illustrates the pivotal role of insulin in energy regulation, with the phosphoinositide 3-kinase (PI3K) pathway playing a crucial role
Paper: Aerobic Exercise Improves the Overall Outcome of Type 2 Diabetes Mellitus Among People With Mental Disorders. Jiaxuan He, et al. Depress Anxiety. 2024;2024(NA). PMC11918971, F2

Caption: The insulin signaling pathway illustrates the pivotal role of insulin in energy regulation, with the phosphoinositide 3-kinase (PI3K) pathway playing a crucial role. (A) AKT's role in promoting glycogen and fat synthesis by inhibiting glycogen synthase kinase-3 beta (GSK-3β). (B) Direct regulation of glycolysis by AKT through stimulation of glucokinase. (C) Protein synthesis via the mammalian target of rapamycin (mTOR) pathway. (D) Inhibition of triglyceride production by suppressing forkhead box protein A2 (Foxa2). (E) Enhancement of glucose uptake in muscle and fat cells through the phosphoinositide-dependent kinase (PDK) pathway and the translocation of glucose transporter type 4 (GLUT-4) to the cell membrane, also influenced by protein kinase C (PKC) activation
